Anti-apoptotic mechanisms of Akt
Programmed cell death and new discoveries in the genetics of parkinsonism. Robert E. Burke. J Neurochem. ;104(4):875-890. PMC3082499, F5

Anti-apoptotic mechanisms of Akt. Akt has been described to inhibit apoptosis at multiple levels: signaling pathways, transcription factors, and, in the intrinsic pathway of PCD, at pre-mitochondrial, mitochondrial, and post-mitochondrial levels. Detailed mechanisms for some of these pathways are presented in the text. For more complete reviews, see (; ; ).

Possible Homo sapiens genes, matched automatically to the figure's text: TSC2, TSC1, RHEB, MTOR, MDM2, BAX, BAD
